Relations of Homo sapiens NAT2 in HumanCyc, through Pathway Commons
These relations were computed from reaction records, so a cited paper may support only one of the underlying steps.

NAT2 catalyses a step that follows the step catalysed by ABHD14B [PMID 31478652]; ACAA1 [PMID 6766863, 11330072]; ACAA2 [PMID 18371312]; ACAT1 [PMID 5725512, 17371050]; ACAT2 [PMID 15733928]; ACLY [PMID 1371749, 9024171, 19842618, 22102020, 22718913, 23932781 and 4 more]; ACSS1; ACSS2 [PMID 9024171, 10843999, 19842618]; ACSS3; ALDH1B1; ALDH3A1; ALDH3B1; ALDH3B2; ALDH6A1 [PMID 1527093]; HADHB; HMGCL [PMID 8027038]; HMGCLL1 [PMID 9024171, 19842618, 22847177, 22865860]; MLYCD [PMID 10455107]; SCP2 [PMID 10706581].
NAT2 catalyses a step that precedes the step catalysed by AACS [PMID 7061490, 9024171, 12623130, 19842618, 20102333, 23396451]; ABHD14B [PMID 31478652]; ACAA1 [PMID 6766863, 11330072]; ACAA2 [PMID 18371312]; ACAT1 [PMID 5725512, 17371050]; ACAT2 [PMID 15733928]; ACLY [PMID 1371749, 9024171, 19842618, 22102020, 22718913, 23932781 and 4 more]; ACSBG1 [PMID 9024171, 10954726, 12975357, 16371355, 19842618]; ACSBG2 [PMID 9024171, 10954726, 12975357, 16371355, 19842618]; ACSF3 [PMID 21846720]; ACSL1 [PMID 9024171, 10548543, 17379924, 17681178, 19842618]; ACSL3 [PMID 9024171, 10548543, 11889465, 12525535, 17379924, 17681178 and 3 more]; ACSL6 [PMID 9024171, 10548543, 15655248, 17379924, 17681178, 19842618]; ACSM1 [PMID 10434065, 11470804]; ACSM3; ACSM4; ACSM5; ACSM6; ACSS1; ACSS2 [PMID 9024171, 10843999, 19842618]; ACSS3; ALDH1B1; ALDH3A1; ALDH3B1; ALDH3B2.
NAT2 catalyses a step that precedes the step catalysed by ALDH6A1 [PMID 1527093, 10947204]; BCKDHA [PMID 2365818, 3718468, 9621512]; BCKDHB [PMID 2365818, 3718468, 9621512]; CPT1A [PMID 9691089]; CPT1B [PMID 9344464]; CPT1C; CPT2 [PMID 1528846]; DBT [PMID 2365818, 3718468, 9621512]; DHTKD1 [PMID 23141293]; DLD [PMID 2365818, 3718468, 9621512]; HADHB [PMID 7639525]; SCP2 [PMID 10706581]; SLC27A2 [PMID 9024171, 10198260, 10479480, 10749848, 11980911, 19842618 and 2 more]; SLC27A4 [PMID 15653672]; SLC27A5 [PMID 9024171, 10479480, 10749848, 11980911, 19842618].
NAT2 controls consumption of N-phenylhydroxylamine; acetyl-CoA(4-) [PMID 9024171, 19842618]; anilines.
NAT2 controls production of N-acetoxyarylamine; N-acetylarylamine; coenzyme A(4-) [PMID 9024171, 19842618].